Regulon: LexA regulon
Species: Clostridium hiranonis DSM 13275
Database: RegPrecise 3
Biological process: SOS response
Effector: DNA damage
Regulator family: LexA
Regulator locus tag: CLOHIR_00530
Regulog: LexA - Clostridia-2
Regulator type: Transcription factor
Regulation mode: repressor
Size: 7 genes in 4 operons
Method: comparative genomics reconstruction; positions are relative to the first gene's start codon

Regulated operons:
- ruvC-ruvA-ruvB. Site: TAGTACATATGTTTGA at -79 (score 4.9). Genes: ruvC (CLOHIR_00903): Crossover junction endodeoxyribonuclease RuvC (EC 3.1.22.4); ruvA (CLOHIR_00904): Holliday junction DNA helicase RuvA; ruvB (CLOHIR_00905): Holliday junction DNA helicase RuvB.
- recA. Site: TAGAACAAATGTTTGA at -41 (score 5.2). Genes: recA (CLOHIR_01234): Recombination protein A.
- recD-comF. Site: ACGAACTTATGTTTGA at -83 (score 5.1). Genes: recD (CLOHIR_00026): RecD-like DNA helicase YrrC; comF (CLOHIR_00027): ComF operon protein C.
- lexA. Site: ACGAATAAATGTTTGT at -165 (score 4.9). Genes: lexA (CLOHIR_00530): SOS-response repressor and protease LexA (EC 3.4.21.88).
